UDP-N-acetyl-alpha-D-glucosamine biosynthesis in Corynebacterium efficiens (strain DSM 44549 / YS-314 / AJ 12310 / JCM 11189 / NBRC 100395)

Class: Nucleotide-sugar biosynthesis

Sub-pathway: N-acetyl-alpha-D-glucosamine 1-phosphate from alpha-D-glucosamine 6-phosphate (route II)
Step 2 of 2: Bifunctional protein GlmU, gene glmU (CE1016), UniProt Q8FQV1, EC 2.7.7.23, 2.3.1.157
  alpha-D-glucosamine 1-phosphate + acetyl-CoA = N-acetyl-alpha-D-glucosamine 1-phosphate + CoA + H(+) [RHEA:13725]
  N-acetyl-alpha-D-glucosamine 1-phosphate + UTP + H(+) = UDP-N-acetyl-alpha-D-glucosamine + diphosphate [RHEA:13509]
  Cofactors: Mg(2+)
  Location: Cytoplasm
  Function: Catalyzes the last two sequential reactions in the de novo biosynthetic pathway for UDP-N-acetylglucosamine (UDP-GlcNAc). The C-terminal domain catalyzes the transfer of acetyl group from acetyl coenzyme A to glucosamine-1-phosphate (GlcN-1-P) to produce N-acetylglucosamine-1-phosphate (GlcNAc-1-P), which is converted into UDP-GlcNAc by the transfer of uridine 5-monophosphate (from uridine 5-triphosphate), a reaction catalyzed by the N-terminal domain.
  Evidence for the pathway: by sequence model

Sub-pathway: UDP-N-acetyl-alpha-D-glucosamine from N-acetyl-alpha-D-glucosamine 1-phosphate
Step 1 of 1: Bifunctional protein GlmU, gene glmU (CE1016), UniProt Q8FQV1, EC 2.7.7.23, 2.3.1.157
  alpha-D-glucosamine 1-phosphate + acetyl-CoA = N-acetyl-alpha-D-glucosamine 1-phosphate + CoA + H(+) [RHEA:13725]
  N-acetyl-alpha-D-glucosamine 1-phosphate + UTP + H(+) = UDP-N-acetyl-alpha-D-glucosamine + diphosphate [RHEA:13509]
  Cofactors: Mg(2+)
  Location: Cytoplasm
  Function: Catalyzes the last two sequential reactions in the de novo biosynthetic pathway for UDP-N-acetylglucosamine (UDP-GlcNAc). The C-terminal domain catalyzes the transfer of acetyl group from acetyl coenzyme A to glucosamine-1-phosphate (GlcN-1-P) to produce N-acetylglucosamine-1-phosphate (GlcNAc-1-P), which is converted into UDP-GlcNAc by the transfer of uridine 5-monophosphate (from uridine 5-triphosphate), a reaction catalyzed by the N-terminal domain.
  Evidence for the pathway: by sequence model
